questin hydroquinone dioxygenase
Rhea reaction RHEA:86143

Enzyme classification: EC 1.13.11.96, questin hydroquinone dioxygenase
Equation: questin hydroquinone + O2 = demethylsulochrin + 2 H(+)
Left side:
- questin hydroquinone: CHEBI:235408; formula C16H14O5, charge 0; SMILES COc1cc(O)cc2c1C(=O)c1c(O)cc(C)cc1C2O
- O2 [dioxygen]: CHEBI:15379; formula O2, charge 0; SMILES O=O
Right side:
- demethylsulochrin [demethylsulochrin(2−)]: CHEBI:77886; formula C16H12O7, charge -2; SMILES COc1cc(O)cc(C(=O)[O-])c1C(=O)c1c([O-])cc(C)cc1O
- 2 x H(+) [hydron]: CHEBI:15378; formula H, charge 1; SMILES [H+]
Reaction SMILES (left to right): COC1=C2C(=O)C3=C(O)C=C(C)C=C3C(O)C2=CC(O)=C1.O=O>>COC1=C(C(=O)C2=C(O)C=C(C)C=C2[O-])C(C(=O)[O-])=CC(O)=C1.[H+].[H+]
Status: approved, chemically balanced.
Cross-references: MetaCyc RXN-25526; KEGG R13604

Enzymes curated in Swiss-Prot (2 proteins, 2 organisms):
- Aspergillus terreus (strain NIH 2624 / FGSC A1156): gedK, Questin hydroquinone dioxygenase gedK (Q0CCX5; physiological direction left-to-right; experimental; PMID:3182756)
- Aspergillus fumigatus (strain ATCC MYA-4609 / CBS 101355 / FGSC A1100 / Af293) (Neosartorya fumigata): tpcI, Questin hydroquinone dioxygenase tpcI (Q4WQY9; physiological direction left-to-right; by similarity)

Literature: PMID:34586791
